Dpy-19
Organism: Homo sapiens
Source: UniProt family, family

Members (6):
1. DPY19L1, DPY19L2, DPY19L2P1, DPY19L2P2, DPY19L3, DPY19L4